MNXR121124: ethanolaminephosphotransferase

Reaction: CMP + H(+) + a plasmanylethanolamine = CDP-ethanolamine + a 2-acyl-1-alkyl-sn-glycerol
Mass and charge balanced.
EC numbers: 2.7.8.1 (ethanolaminephosphotransferase)

The same reaction in each source database:
- MetaCyc RXN-17731: a 2-acyl-1-alkyl-sn-glycerol + CDP-ethanolamine => a plasmanylethanolamine + CMP + H+
